Pathway figure: Oxidised Low-Density Lipoprotein-Induced Platelet Hyperactivity—Receptors and Signalling Mechanisms
Paper: Oxidised Low-Density Lipoprotein-Induced Platelet Hyperactivity—Receptors and Signalling Mechanisms. Martin Berger, et al. Int J Mol Sci. 2022 Aug;23(16):9199. PMC9409144, F1
Automatic matches of the figure's words to Homo sapiens gene names (unchecked): UNK, SRA1, RHOA, SYK, FYN, LYN, CD36, IRAK4, MYD88, IRAK1, PDE3A

Caption: Major signalling events downstream platelet scavenger receptors induced by oxidatively modified LDL. Platelets are exposed to different types of oxidatively modified LDL, which interact with distinct pattern recognition receptors on their surface. Given that these particles have a complex and varied chemical composition, there is potential for particular LDL species to interact with different receptors. OxLDL has been shown to interact with CD36, SRA1, and potentially LOX-1. In contrast, electronegative LDL (fraction L5) has currently only been shown to interact with LOX-1. TLR2 has not been shown to bind with oxLDL but does interact with specific oxidised phospholipids that are known to be present in oxLDL (oxPCCD36). LOX-1 is located in the alpha granules of resting platelets and recruited to the platelet surface upon platelet activation. Once at the platelet surface, LOX-1 can bind electronegative LDL to stimulate signalling events (yellow) through PI3K and JNK to increase P-selectin expression and integrin aIIbb3 activation. SR-A1 binds oxLDL to initiate signalling through JNK and p38 (red), which can drive P-selectin expression, aIIbb3 activation, shape change, and TxA2. CD36 is constitutively associated with the Src family kinases Fyn and Lyn and, once ligated by oxLDL, incites a multitude of pathways (Blue). These drive shape change through RhoA and MLCP, P-selectin expression, and aIIbb3 activation through Vav1/3 and PLCg2. This pathway also leads to the activation of a PKC isoform, which is critical to the control of membrane phospholipids and inhibitory signalling (green). PKC induces the ROS generation through NOX2, which activates both ERK and phosphatidyl serine exposure, as well as the inhibition of PKG. PKC also activates PDE3A, which reduces cAMP concentrations and the activation of PKA. TLR2 does not bind oxLDL, but interaction with oxidised phospholipids leads to the MyD88-mediated activation of tyrosine kinase signalling, P-selectin expression, and aIIbb3 activation. Abbreviations: Phosphoinositide 3-kinase (PI3K), c-Jun N-terminal kinase (JNK), Myosin light chain phosphatase (MLCP), extracellular-signal regulated kinases (ERK), Protein kinase G (PKG), Protein kinase A (PKA), Protein kinase C (PKC), Phospholipase C gamma 2 (PLCg2), Vav1/3, NADPH Oxidase 2 (NOX2), p38.
